Pathway figure: Subcellular localization of cGAS
Paper: The cGAS-STING pathway at the crossroads of neuroimmunology: bridging innate immunity to aging and neurodegeneration. Zheng Wu, et al. Biomark Res. 2026;14(NA). PMC13015178, F1
Candidate Homo sapiens genes, from OCR of the figure and alias matching: CGAS, BLK, NES

Caption: Subcellular localization of cGAS. A. cytosolic cGAS primarily originates from two sources: de novo synthesis through ribosomal translation and nuclear export via the NES of cGAS. The amino acids 1–212 in the N-terminal domain of cGAS are essential for its retention in the cytosol, while the phosphorylation of tyrosine 215 enhances cytosolic retention by blocking nuclear import. B. cGAS enters the nucleus through two pathways: passive diffusion during NE breakdown and active transport via the NLS located in both the C- and N-terminal domains of cGAS. Within the nucleus, cGAS binds to the AP of the H2A-H2B dimer in nucleosomes, forming a cGAS-nucleosome 2:2 complex. C. cGAS is anchored to the plasma membrane through electrostatic interactions between the negatively charged phosphatidylinositol 4,5-bisphosphate (PI(4,5)P₂) and the highly positively charged N-terminal domain of cGAS (PDB ID: 4LEV). D. proteolytic processing or structural changes in cGAS can remove the N-terminal domain (amino acids 1–160) that masks the mitochondrial targeting signal (MTS). This removal leads to mitochondrial localization and activation of cGAS. aa: amino acid; AP: acidic patch; ER: endoplasmic reticulum; MTS: mitochondrial targeting signal; NES: nuclear export signal; NLS: nuclear localization signal; PI(4,5)P2: phosphatidylinositol 4,5-bisphosphate. The figure was created with BioRender.com
